Genome editing or small molecule inhibition of KMT5A in CAR-T cells enhances antitumor immunity
Genome editing or small molecule inhibition of KMT5A in CAR-T cells enhances antitumor immunity. Xiaoling Tian, et al. J Immunother Cancer. 2025;13(9). PMC12519333, F7

Illustration summary of KMT5A regulation of CAR-T cell antitumor responses. (a) KMT5A mediates H4K20me1 modification and chromatin remodeling in CD8+T cells, functioning as a negative regulator. Both KMT5A deletion and its inhibition with small molecules improve the expression of effector-associated genes and enhance tumor control both in vitro and in vivo. (1) KMT5A deletion in CAR-T cells via genome editing reduces H4K20me1 at effector-associated genes, enhancing T-cell activation, effector differentiation, and T-cell cytotoxicity. Motif analysis reveals that SP1 and IRF1 binding sites are enriched in more accessible regions of CART cells’ genome. (2) Pharmacological inhibition of KMT5A using UNC0379 augments CD8+T cell proliferation, anti-apoptosis and cytotoxicity, partially through the AKT/mTOR pathway. CAR, chimeric antigen receptor; GZMB, Granzyme B; IFN, interferon; IRF1, interferon regulatory factor; SP1, specificity protein 1; TNF, tumor necrosis factor

Candidate Homo sapiens genes, from OCR of the figure and alias matching: KMT5A, IFNG, ME1, GZMB, IRF1, SP1, ITGB1, CD69, MTOR, BCL2, BAX
